12-(3-adamantan-1-ylureido)dodecanoic acid
Mus musculus, Comparative Toxicogenomics Database, MeSH C504897

Interactions in context:
- 12-(3-adamantan-1-ylureido)dodecanoic acid inhibits the reaction [Bleomycin results in increased expression of ACTA2 mRNA] (PMID 28694203)
- 12-(3-adamantan-1-ylureido)dodecanoic acid inhibits the reaction [Bleomycin results in increased expression of and results in increased phosphorylation of ACTA2 protein] (PMID 28694203)
- AGT protein modified form results in increased susceptibility to 12-(3-adamantan-1-ylureido)dodecanoic acid (PMID 15699457)
- 12-(3-adamantan-1-ylureido)dodecanoic acid inhibits the reaction [Bleomycin results in decreased expression of CDH1 mRNA] (PMID 28694203)
- 12-(3-adamantan-1-ylureido)dodecanoic acid inhibits the reaction [Bleomycin results in decreased expression of CDH1 protein] (PMID 28694203)
- 12-(3-adamantan-1-ylureido)dodecanoic acid inhibits the reaction [EPHX2 gene results in decreased susceptibility to 2-(4-(2-carboxyethyl)phenethylamino)-5'-N-ethylcarboxamidoadenosine] (PMID 23152114)
- EPHX2 gene mutant form results in decreased susceptibility to 12-(3-adamantan-1-ylureido)dodecanoic acid (PMID 23152114)
- 12-(3-adamantan-1-ylureido)dodecanoic acid inhibits the reaction [Bleomycin results in increased expression of IL1B mRNA] (PMID 28694203)
- 12-(3-adamantan-1-ylureido)dodecanoic acid inhibits the reaction [Bleomycin results in increased expression of IL1B protein] (PMID 28694203)
- 12-(3-adamantan-1-ylureido)dodecanoic acid inhibits the reaction [Bleomycin results in increased expression of MMP9 mRNA] (PMID 28694203)
- 12-(3-adamantan-1-ylureido)dodecanoic acid inhibits the reaction [Bleomycin results in increased expression of MMP9 protein] (PMID 28694203)
- 12-(3-adamantan-1-ylureido)dodecanoic acid inhibits the reaction [Bleomycin results in increased expression of TGFB1 mRNA] (PMID 28694203)
- 12-(3-adamantan-1-ylureido)dodecanoic acid inhibits the reaction [Bleomycin results in increased expression of TGFB1 protein] (PMID 28694203)

Effects on cell and tissue processes:
- 12-(3-adamantan-1-ylureido)dodecanoic acid inhibits the reaction [Bleomycin results in increased leukocyte migration involved in inflammatory response], in Lung, Neutrophils (PMID 28694203)
- 12-(3-adamantan-1-ylureido)dodecanoic acid inhibits the reaction [Bleomycin results in increased leukocyte migration involved in inflammatory response], in Lung, Lymphocytes (PMID 28694203)
- 12-(3-adamantan-1-ylureido)dodecanoic acid inhibits the reaction [Bleomycin results in increased leukocyte migration involved in inflammatory response], in Lung, Macrophages (PMID 28694203)
- 12-(3-adamantan-1-ylureido)dodecanoic acid promotes the reaction [2-(4-(2-carboxyethyl)phenethylamino)-5'-N-ethylcarboxamidoadenosine results in increased negative regulation of vasoconstriction], in Aorta (PMID 23152114)
